PRKAR2B: innate immunity interactions
Curated in InnateDB. Organism: Homo sapiens.

Complex of 10 interactors (physical association). anti tag coimmunoprecipitation, epithelial cell, embryonic kidney cell line, PMID 22792062
ZNF707 interacts with PRKAR2B (physical association). anti tag coimmunoprecipitation, epithelial cell, embryonic kidney cell line, PMID 26186194